References for The Neisserial Phage-associated Holin (NP-Holin) Family (TC 1.E.22)
============================================================

Piekarowicz, A., A. Kłyz, M. Majchrzak, M. Adamczyk-Popławska, T.K. Maugel, and D.C. Stein. (2007). Characterization of the dsDNA prophage sequences in the genome of Neisseria gonorrhoeae and visualization of productive bacteriophage. BMC Microbiol 7: 66.